Glucose metabolism in normal aging and Alzheimer’s disease: Methodological and physiological considerations for PET studies
Glucose metabolism in normal aging and Alzheimer’s disease: Methodological and physiological considerations for PET studies. Lisa Mosconi. Clin Transl Imaging. ;1(4):10.1007/s40336-013-0026-y. PMC3881550, F1

During respiration, glucose is oxidized to pyruvate down the glycolytic pathway in the cytoplasm. Pyruvate enters the mitochondria and the Krebs cycle. Each time the fuel molecule is oxidized, the released electrons are collected by electron carriers and then delivered to the electron transport chain (ETC). The electrons are transferred from protein to protein down the ETC chain (oxidative phosphorylation), which results in production of CO2, water and ATP: C6H12O6 + 6O2 ⇒ 6CO2 + 6H2O + 30ATP
